Oxidized donor (cpd12040) in ModelSEED biochemistry

Formed in:
- H2O2 + Donor <=> 2 H2O + Oxidized donor (rxn06406, EC 1.11.1.16, 1.11.1.21)
- S + Donor <=> H2S + Oxidized donor (rxn06407, EC 1.97.1.3)
- 2 H2O + 6 H+ + Bilirubin-bisglucuronoside + Donor <=> 2 Glucuronate + D-Urobilinogen + Oxidized donor (rxn11641, EC 1.-.-.-, 3.2.1.31)